Curated chemical-gene interactions, Comparative Toxicogenomics Database
Organism: organism not stated

The compound analog binds to protein:
- ALB (PMID 22973844)

The compound analog results in decreased activity of protein:
- TYR (PMID 20476840)

Interactions in context:
- SLC16A1 protein results in increased transport of the compound (PMID 11717172, 16105239)
- TYR protein results in increased oxidation of the compound (PMID 19944085)

Compound: Benzoic Acid (MeSH D019817)
